MNXR196292: eugenol:NADP+ oxidoreductase (coniferyl acetate reducing)

Reaction: (E)-isoeugenol (MNXM1368861) + acetate (MNXM26) + NADP(+) (MNXM5) = (E)-coniferyl acetate (MNXM2997) + NADPH (MNXM738702)
Mass and charge balanced.
Compounds:
- (E)-isoeugenol (MNXM1368861; chebi:50545), C10H12O2, charge 0, SMILES C/C=C/C1=CC=C(O)C(OC)=C1
- acetate (MNXM26; chebi:30089), C2H3O2, charge -1, SMILES CC(=O)[O-]
- NADP(+) (MNXM5; chebi:58349), C21H25N7O17P3, charge -3, SMILES NC(=O)C1=CC=C[N+]([C@@H]2O[C@H](COP(=O)([O-])OP(=O)([O-])OC[C@H]3O[C@@H](N4C=NC5=C4N=CN=C5N)[C@H](OP(=O)([O-])[O-])[C@@H]3O)[C@@H](O)[C@H]2O)=C1
- (E)-coniferyl acetate (MNXM2997; chebi:47905), C12H14O4, charge 0, SMILES COC1=CC(/C=C/COC(C)=O)=CC=C1O
- NADPH (MNXM738702; chebi:57783), C21H26N7O17P3, charge -4, SMILES NC(=O)C1=CN([C@@H]2O[C@H](COP(=O)([O-])OP(=O)([O-])OC[C@H]3O[C@@H](N4C=NC5=C4N=CN=C5N)[C@H](OP(=O)([O-])[O-])[C@@H]3O)[C@@H](O)[C@H]2O)C=CC1
EC numbers: 1.1.1.319 (isoeugenol synthase)

The same reaction in each source database:
- KEGG R09931 (eugenol:NADP+ oxidoreductase (coniferyl acetate reducing)): Isoeugenol + Acetate + NADP+ <=> Coniferyl acetate + NADPH + H+
- MetaCyc RXN-9246: isoeugenol + acetate + NADP+ <= coniferyl acetate + NADPH
- Rhea 24694: (E)-isoeugenol + acetate + NADP(+) = (E)-coniferyl acetate + NADPH
- ModelSEED rxn16771 (eugenol:NADP+ oxidoreductase (coniferyl acetate reducing); R09931; isoeugenol synthase): NADP + Acetate + Isoeugenol = NADPH + Coniferyl acetate
